Pathway figure: Wnt3a stimulates Src docking to, activation by, and phosphorylation of  Dvl2
Paper: Dishevelled-2 docks and activates Src in a Wnt-dependent manner. Noriko Yokoyama, et al. J Cell Sci. 2009 Dec 15;122(24):4439-4451. PMC2787458, F9
Automatic matches of the figure's words to Homo sapiens gene names (unchecked): WNT3A, LRP5, LRP6, DVL2, SRC, CTNNB1

Caption: Wnt3a stimulates Src docking to, activation by, and phosphorylation of Dvl2. In this working model, at resting state (in the absence of Wnt stimulation), Src family TKs are in an autoinhibitory `inactive' confirmation. For Src family kinases, two intramolecular interactions tightly regulate enzymatic activity: an interaction between the SH2 domain and the C-terminal tail and an interaction between the SH3 domain and a polyproline type II helix in the SH2-kinase linker region. Wnt3a stimulation of Frizzled-1 and LRP5/6 activates the `canonical' pathway in which multi-protein complexes that include Dvl2 docking via PDZ ligand and PDZ-binding domains. Our results indicate that the SH3 domain of Src family kinase binds to Dvl2 SH3-binding domain (residues 370-376) as well as to a larger, proline-rich C-terminal domain (511-736; proline-rich binding domain, PRO-RD) of Dvl2, or both. Through docking to Dvl2, autoinhibitory conformation of Src is released, disrupted by the SH3 domain and a polyproline type II helix in the SH2-kinase linker region. Wnt3a not only induces the docking of Src to Dvl2, but also release of Src from autoinhibition (i.e. activation), as well as Src-catalyzed phosphorylation of Src substrates (including Dvl2 in the DIX, PDZ and DEP domains) found in the Dvl2-based multiprotein complexes. Thus, Src is a positive regulator of Wnt canonical signaling, which acts by docking to and being activated by Dvl2 in response to Wnt stimulation. Red circles represent tyrosine phosphorylation sites. The schematic of the multiprotein complexes has been simplified. Axin, GSK3β, APC and many other components of the multiprotein complexes are not identified individually in this schematic.
